Organism: Azotobacter vinelandii AvOP
Source: RegPrecise 3
Regulator type: RNA regulatory element
Size: 1 genes in 1 operons
Method: comparative genomics reconstruction; positions are relative to the first gene's start codon

Regulated operons:
- thiC. Element: CCGGTACTTGTCGGG... at -196 (score 73.1). Genes: thiC (Avin_44600): Thiamin biosynthesis protein ThiC.

Regulon: TPP regulon
Biological process: Thiamine biosynthesis
Effector: Thiamine pyrophosphate
Regulator family: RF00059
Regulog: TPP - Pseudomonadaceae
